The NRTN-GFRA2 signaling pathway (Human).
GO-CAM causal activity model. Organism: Homo sapiens.

Steps, upstream to downstream:
1. growth factor activity, enabled by NRTN [direct assay: PMID 31535977]
   input: GFRA2 [PMID 31535977]
   occurs in: extracellular region [GO_REF:0000024]
   part of: glial cell-derived neurotrophic factor receptor signaling pathway [PMID 31535977]
   directly positively regulates (+) step 2 (GFRA2 glial cell-derived neurotrophic factor receptor activity) [direct assay: PMID 31535977, PMID 38092039]
2. glial cell-derived neurotrophic factor receptor activity, enabled by GFRA2 [direct assay: PMID 31535977]
   input: RET [PMID 31535977]
   occurs in: plasma membrane [PMID 9576965]
   part of: glial cell-derived neurotrophic factor receptor signaling pathway [PMID 31535977]
   directly positively regulates (+) step 3 (RET transmembrane receptor protein tyrosine kinase activity) [direct assay: PMID 31535977]
3. transmembrane receptor protein tyrosine kinase activity, enabled by RET [direct assay: PMID 31535977]
   occurs in: plasma membrane [PMID 19823924, PMID 28953886]
   part of: glial cell-derived neurotrophic factor receptor signaling pathway [PMID 31535977]

Gene products: GFRA2, NRTN, RET